Hyperlipoproteinemia Type IIa
Organism: Homo sapiens
Source: DisGeNet, disease

Members (16):
ABCA1, APOA2, APOA4, APOB, APOC3, APOE, CETP, EPHX2, GHR, ITIH4, LDLR, LIPC, LPL, PON1, PON2, PPP1R17